# DAZAP1
Type: protein
Organism: Homo sapiens
Identifier: Q96EP5
Protein name: DAZ-associated protein 1

Curated causal relations that act on it:
MAPK1 (Mitogen-activated protein kinase 1) down-regulates the activity of DAZAP1 by phosphorylation at Thr315 (GVPPPPAtPGAAPLA), Thr269 (FTSYIVStPPGGFPP).
  Evidence (PMID 16848763; Homo sapiens, HEK-293 cell): Further experiments showed that DAZAP1 was phosphorylated stoichiometrically in vitro by ERK2 (extracellular-signal-regulated protein kinase 2) at two Thr-Pro sequences (Thr269 and Thr315), and that both sites became phosphorylated in HEK-293 (human embryonic kidney 293) cells in response to PMA or EGF (epidermal growth factor), or RAW 264.7 macrophages in response to LPS. Phosphorylation of the ARE-binding protein DAZAP1 by ERK2 induces its dissociation from DAZ